Target family: MOS family
Class: enzyme

Members:
MOS proto-oncogene, serine/threonine kinase: MOS (MOS proto-oncogene, serine/threonine kinase)